ModelSEED biochemistry: reactions without an EC number (Primary Database) (part 39 of 108)

21104 reactions.

S-Adenosyl-L-methionine + N-desmethylequisetin <=> S-Adenosyl-homocysteine + H+ + equisetin
  unnamed reaction, rxn46491; MetaCyc RXN-16694
S-Adenosyl-L-methionine + Deacetylisoipecoside <=> S-Adenosyl-homocysteine + H+ + 6-O-methyl-N-deacetylisoipecoside
  unnamed reaction, rxn46493; MetaCyc RXN-13790
O2 + Donor-H2 + farnesyl-5,7-dihydroxy-4,6-dimethylphthalide <=> H2O + Acceptor + epoxyfarnesyl-5,7-dihydroxy-4,6-dimethylphthalide
  unnamed reaction, rxn46494; MetaCyc RXN-16080; not balanced as written (CPDFORMERROR)
H2O + Mycolipanoyl-MSL3 <=> H+ + ACP + Mycolipanoic-Acids
  unnamed reaction, rxn46495; MetaCyc RXN-17312; not balanced as written (MI:C:-3/H:-4/N:-1/O:-1/R:-1|CI:-2)
34-DHB-AsbD-Proteins + N1-(3,4-dihydroxybenzoyl)-N8,N'8-citryl-bis(spermidine) <=> H+ + ACP + petrobactin
  unnamed reaction, rxn46496; MetaCyc RXN-10679; not balanced as written (MI:C:-3/H:-4/N:-1/O:-1/R:-1|CI:-2)
H2O + (S)-2-hydroxy-but-3-enyl-glucosinolate <=> D-Glucose + H+ + (E,3S)-2-(3-hydroxybutenyl)-thiohydroximate-O-sulfate
  unnamed reaction, rxn46497; MetaCyc RXN-18219
O2 + 2 H+ + 2 Reduced-ferredoxins + CPD-17294 <=> 2 H2O + 2 Oxidized-ferredoxins + CPD-17293
  unnamed reaction, rxn46498; MetaCyc RXN-16047
O2 + Reduced flavin + (+)-7-iso-JA-L-Ile <=> H2O + H+ + Flavin + (3R, 7S)-12-OH-JA-Ile
  unnamed reaction, rxn46501; MetaCyc RXN-12421
O2 + 2 H+ + (11Z,14Z,17Z)-icosa-11,14,17-trienoyl-CoA + 2 FERROCYTOCHROME-B5 <=> 2 H2O + (8Z,11Z,14Z,17Z)-Icosatetraenoyl-CoA + 2 FERRICYTOCHROME-B5
  unnamed reaction, rxn46503; MetaCyc RXN-17106
H2O + DEOXY-RIBOSE-5P <=> Phosphate + Thyminose
  unnamed reaction, rxn46507; dG'0 -3.3 +/- 1.5 kcal/mol (dGPredictor); MetaCyc RXN-19383
H+ + (3E)-2-chloro-5-oxohex-3-enedioate => CO2 + (3E)-5-chloro-2-oxopent-3-enoate
  unnamed reaction, rxn46512; MetaCyc RXN-10246
NADPH + O2 + H+ + notoamide E => H2O + NADP + notoamide D
  unnamed reaction, rxn46513; MetaCyc RXN-16109; Rhea 62352, 62353, 62354, 62355
NADPH + O2 + H+ + Omega-methylthio-alkyl-glucosinolates <=> H2O + NADP + omega-methylsulfinylalkylglucosinolate
  unnamed reaction, rxn46515; MetaCyc RXN-18213
H2O + 4-nitrophenyl-alpha-D-galactopyranoside <=> Galactose + PNP
  unnamed reaction, rxn46518; MetaCyc RXN-17830
O2 + Reduced flavin + 9beta-stemod-13(17)-en-19-ol <=> 2 H2O + H+ + Flavin + 9beta-stemod-13(17)-en-19-al
  syn-stemod-13(17)-19-ol monooxygenase, rxn46519; MetaCyc RXN-15439
O2 + 19-Hydroxyandrostenedione + Reduced flavin <=> 2 H2O + H+ + 19-Oxoandrostendione + Flavin
  19-hydroxyandrostendione 19-dehydrogenase, rxn46520; MetaCyc RXN66-345
NH3 + 4-Coumarate <=> beta-Tyrosine
  unnamed reaction, rxn46521; dG'0 -2.6 +/- 0.6 kcal/mol (eQuilibrator); MetaCyc RXN-18526
O2 + 2 H+ + 2 Reduced-ferredoxins + (25R)-26-hydroxycholest-4-en-3-one <=> 2 H2O + 2 Oxidized-ferredoxins + (25R)-26-oxocholest-4-en-3-one
  unnamed reaction, rxn46522; MetaCyc RXN-17647
NADP + (3R)-hydroxy-all-cis-9,12,15,18,21-tetracosapentaenoyl-CoA <=> NADPH + H+ + (9Z,12Z,15Z,18Z,21Z)-3-oxotetracosa-9,12,15,18,21-pentaenoyl-CoA
  unnamed reaction, rxn46523; dG'0 6.3 +/- 0.3 kcal/mol (eQuilibrator); MetaCyc RXN-16129; Rhea 39471, 39472, 39473, 39474
O2 + HMF => H2O2 + 2,5-diformylfuran
  unnamed reaction, rxn46524; MetaCyc RXN-13090; Rhea 43504, 43505, 43506, 43507
O2 + Reduced flavin + 4,7-dihydroxy-2-methyl-5-oxocyclohepta-1,3,6-triene-1-carbaldehyde <=> H2O + Flavin + 1,6,8-trihydroxy-1H,3H-cyclohepta[c]furan-5-one
  unnamed reaction, rxn46525; MetaCyc RXN-16828
H+ + RH + 2-carboxyl-cerotoyl-CoA + CPD1G-360 <=> CoA + CO2 + AMP + 3-oxo-C86-cis-keto-mycolate-pks13
  cis-keto-meroacyl-AMP transferase, rxn46526; MetaCyc RXN1G-296; not balanced as written (CI:-1)
methylthiolincosamide => GDP-D-alpha-D-octose
  unnamed reaction, rxn46527; MetaCyc RXN-15796; not balanced as written (MI:C:-9/H:-7/N:-4/O:-13/P:-2/S:1|CI:3)
O2 + Tryptamine + Reduced flavin <=> H2O + H+ + Serotonin + Flavin
  unnamed reaction, rxn46529; MetaCyc RXN-8707
Adenylated-ThiS-Proteins + Donor-H2 + Sulfurated-Sulfur-Acceptors <=> AMP + H+ + Acceptor + Thiocarboxyadenylated-ThiS-Proteins + Unsulfurated-Sulfur-Acceptors
  unnamed reaction, rxn46530; MetaCyc RXN-14565; not balanced as written (CPDFORMERROR)
O2 + 9,10-Dihydroxystearic acid + Reduced flavin <=> H2O + H+ + Flavin + 9,10,18-Trihydroxystearate
  unnamed reaction, rxn46531; MetaCyc RXN-9807
beta-D-Galactosyl-1,4-N-acetyl-D-glucosaminyl-glycoprotein + UDP-D-galactopyranose <=> UDP + H+ + ALPHA-D-GALACTOSYL-ETCETERA-GLUCOSAMINYL
  unnamed reaction, rxn46532; MetaCyc 2.4.1.151-RXN
O2 + 2 H+ + Cycloartenol + 2 FERROCYTOCHROME-B5 <=> H2O + 30-hydroxycycloartenol + 2 FERRICYTOCHROME-B5
  unnamed reaction, rxn46533; MetaCyc RXN-11946
S-Adenosyl-L-methionine + Rhamnetin <=> S-Adenosyl-homocysteine + H+ + 7,3'-dimethylquercetin
  unnamed reaction, rxn46538; MetaCyc RXN-13933
H2O + S-(methylmercury)-L-cysteinylglycine <=> Glycine + S-(methylmercury)-L-cysteine
  unnamed reaction, rxn46539; MetaCyc RXN-19603
2,3-dihydroxybenzoate-VibB + L-arginyl-arginyl-carrier-proteins <=> ACP + DHB-Arginyl-Arginyl-Carrier-Proteins
  unnamed reaction, rxn46540; MetaCyc RXN-19501; not balanced as written (CI:-1)
NADPH + O2 + H+ + previridicatumtoxin => 2 H2O + NADP + viridicatumtoxin
  unnamed reaction, rxn46541; MetaCyc RXN-16575
4-Coumaroyl-CoA + isorhamnetin 3-O-(6"-O-p-coumaroyl)-glucoside <=> CoA + isorhamnetin 3-O-(3",6"-O-di-p-coumaroyl)-glucoside
  unnamed reaction, rxn46542; dG'0 0.2 +/- 0.6 kcal/mol (eQuilibrator); MetaCyc RXN-13981
H2O + 3 CoA + H+ + Acceptor + delta2,5-3,4,4-trimethylpimelyl-CoA <=> 3 Acetyl-CoA + Isobutyryl-CoA + Donor-H2
  unnamed reaction, rxn46544; MetaCyc RXN-13045; not balanced as written (CPDFORMERROR)
O2 + H+ + (-)-Maackiain + NADH-P-OR-NOP <=> H2O + NAD-P-OR-NOP + 1alpha-hydroxy-maackiain
  maackiain monooxygenase, rxn46545; MetaCyc RXN-16215
ATP + 2-Alkyl-3-hydroxy-fatty-acids <=> PPi + AMP + CPD-19854
  unnamed reaction, rxn46548; MetaCyc RXN-18557; Rhea 23060, 23061, 23062, 23063
NADP + Divinyl chlorophyllide a <=> NADPH + H+ + Divinylprotochlorophyllide + hn
  unnamed reaction, rxn46549; MetaCyc RXN-5285
H2O + S-benzyl-L-cysteinylglycine <=> Glycine + S-benzyl-L-cysteine
  unnamed reaction, rxn46551; dG'0 -2.4 +/- 0.6 kcal/mol (eQuilibrator); MetaCyc RXN-19568; Rhea 62568, 62569, 62570, 62571
NADP + (R)-3-hydroxyvaleryl-CoA <=> NADPH + H+ + beta-ketovaleryl-CoA
  unnamed reaction, rxn46552; dG'0 6.3 +/- 0.3 kcal/mol (eQuilibrator); MetaCyc RXN-12560
2 H2O + ginsenoside Rb3 => 2 D-Glucose + ginsenoside Mx
  unnamed reaction, rxn46553; MetaCyc RXN-14598
3,4-dihydroxy-2-methyl-4-farnesyl-3H-quinolin-1-ium-1-olate => H2O + H+ + aurachin B
  unnamed reaction, rxn46554; MetaCyc RXN-17336; Rhea 48724, 48725, 48726, 48727
3 H2O + Cellotetraose => 4 D-Glucose
  unnamed reaction, rxn46555; dG'0 -9.8 +/- 2.0 kcal/mol (dGPredictor); MetaCyc RXN-14888
fusicocca-1,10(14)-diene-16-(hydroxymethyl)-3,8beta-diol => brassicicene C
  unnamed reaction, rxn46556; MetaCyc RXN-15595; not balanced as written (MI:H:-2/O:1)
Acceptor + pre-heme d1 <=> Donor-H2 + ferroheme d1
  unnamed reaction, rxn46557; MetaCyc RXN-15807; not balanced as written (CPDFORMERROR)
12,13beta-epoxy-16beta-hydroxy-beta-amyrin => des-acyl avenacin A
  unnamed reaction, rxn46558; MetaCyc RXN-15387; not balanced as written (MI:C:17/H:26/O:17)
H2O + DHB-methyloxazolinyl-BasB <=> DHB-threonyl-Threonyl-Carrier-Proteins
  unnamed reaction, rxn46559; MetaCyc RXN-19488
Syringic acid + THF-GLU-N <=> 3-O-Methylgallate
  syringae O-demethylase, rxn46565; MetaCyc RXN-10890; not balanced as written (MI:C:-20/H:-23/N:-7/O:-5/R:-1|CI:1)
O2 + 1,3,4,6,8,15-Hexahydroxy-10,13-dimethyl-dibenzo[a,o]perylene-7,16-dione + Donor-H2 <=> 2 H2O + Hypericin + Acceptor
  unnamed reaction, rxn46567; MetaCyc RXN-9073; not balanced as written (CPDFORMERROR)
UDP-L-rhamnose + Mirtillin <=> UDP + H+ + delphinidin 3-rhamnoglucoside
  delphinidin 3-glucoside rhamnosyltransferase, rxn46568; dG'0 -3.6 +/- 0.5 kcal/mol (eQuilibrator); MetaCyc RXN-15350
H2O + 2 S-Adenosyl-L-methionine + (31R)-8-ethyl-12-methylbacteriochlorophyllide c <=> 2 L-Methionine + 2 H+ + 2 5'-Deoxyadenosine + (31R)-8-ethyl-12-methylbacteriochlorophyllide e
  unnamed reaction, rxn46569; MetaCyc RXN-18419
D-mannose-6-phosphate <=> beta-D-mannopyranose 6-phosphate
  unnamed reaction, rxn46570; dG'0 0.3 +/- 0.0 kcal/mol (openTECR); MetaCyc RXN-14815
2-GDP-[(2S,3S,6R)-5-amino-6-methyl-3,6-dihydro-2H-pyran-3-ol] <=> 2-GDP-[(2S,3S,6R)-5-imino-6-methyloxan-3-ol]
  unnamed reaction, rxn46571; dG'0 0.0 +/- 0.0 kcal/mol (eQuilibrator); MetaCyc RXN-15217; Rhea 49496, 49497, 49498, 49499
O2 + Reduced flavin + terpendole J <=> 2 H2O + H+ + Flavin + terpendole C
  unnamed reaction, rxn46572; MetaCyc RXN-15965
Pyrroloquinoline-quinone + L-Inositol => PQQH2 + 1-Keto-D-chiro-inositol
  unnamed reaction, rxn46573; MetaCyc RXN-14128
NAD + 3-oxocholan-24-oyl-CoA <=> NADH + H+ + 3-oxochol-4-en-24-oyl-CoA
  unnamed reaction, rxn46575; MetaCyc RXN-17403
3-OH-2-oxindole-3-acetate + Glucosylated-Glucose-Acceptors <=> 3-(-O-beta-glucosyl)-dioxindole-3-acetate
  unnamed reaction, rxn46577; MetaCyc RXN-9131; not balanced as written (MI:H:-1/O:-1/R:-1)
dTDP-beta-L-rhodinose + Aclacinomycin S <=> H+ + dTDP + Aclacinomycin N
  unnamed reaction, rxn46578; dG'0 -4.0 +/- 0.7 kcal/mol (eQuilibrator); MetaCyc RXN-14851
O2 + Thiophene-2-carbonyl-CoA + Donor-H2 <=> H2O + H+ + Acceptor
  unnamed reaction, rxn46579; MetaCyc 1.14.99.35-RXN; not balanced as written (CPDFORMERROR)
O2 + Castasterone + Reduced flavin <=> H2O + H+ + Flavin + 26-Hydroxycastasterone
  unnamed reaction, rxn46580; MetaCyc RXN-11540
ATP + CoA + (E)-3,7,11,15-tetramethylhexadec-2-enoic acid <=> PPi + AMP + E-phytenoyl-CoA
  phytenoyl-CoA synthetase, rxn46582; dG'0 -2.8 +/- 0.4 kcal/mol (eQuilibrator); MetaCyc RXN66-480
UDP-glucose + 4-Hydroxylamino-2,6-dinitrotoluene => UDP + H+ + 4-HADNT O-glucoside
  4-hydroxylamino-2,6-dinitrotoluene 4-O-glucosyltransferase, rxn46583; MetaCyc RXN-9748
O2 + 6,7,4'-Trihydroxyflavanone + Reduced flavin <=> H2O + H+ + Flavin + 2,6,7,4'-Tetrahydroxyisoflavanone
  unnamed reaction, rxn46584; MetaCyc RXN-7655
3-Hydroxykynurenine <=> 3-hydroxy-D-kynurenine
  unnamed reaction, rxn46585; dG'0 0.0 +/- 0.0 kcal/mol (eQuilibrator); MetaCyc RXN-17072
RNA-Containing-Cytidine <=> 5Prime-OH-Terminated-RNAs + RNA-3-Cytidine-23-Cyclophosphate
  unnamed reaction, rxn46586; MetaCyc RXN-19934
H2O + DMAPP + 2 Oxidized-ferredoxins <=> 2 H+ + 1-Hydroxy-2-methyl-2-butenyl 4-diphosphate + 2 Reduced-ferredoxins
  unnamed reaction, rxn46587; MetaCyc RXN0-884
GDP-mannose + Man2-GlcNAc-PP-undecaprenol <=> GDP + H+ + Man3-GlcNAc-PP-undecaprenol
  unnamed reaction, rxn46588; MetaCyc RXN-18773
(-)-4'-methoxycyclopenin <=> H+ + methyl isocyanate + 4'-methoxyviridicatin
  unnamed reaction, rxn46589; MetaCyc RXN-16982
Shikimate + Quinones <=> (nothing)
  unnamed reaction, rxn46590; MetaCyc SHIKIMATE-PQQ-RXN; not balanced as written (MI:C:-13/H:-9/O:-7/R:-4|CI:1)
NAD + L-Serine <=> NADH + H+ + 2-Aminomalonate semialdehyde
  unnamed reaction, rxn46591; dG'0 6.0 +/- 0.5 kcal/mol (eQuilibrator); MetaCyc RXN-16007; Rhea 43528, 43529, 43530, 43531
CPD-12087 + Salicyl-PchE <=> H+ + PchE
  unnamed reaction, rxn46592; MetaCyc RXN-19469; not balanced as written (MI:C:-24/H:-35/N:-4/O:-11/P:-1/R:-2/S:-2)
H2O + RNA-3-Uridine-23-Cyclophosphate <=> H+ + RNA-3prime-Uridine-3prime-P
  unnamed reaction, rxn46593; MetaCyc RXN-19937
H2O + indol-3-ylmethylisothiocyanate-[gamma-Glu-Cys} <=> L-Glutamate + indol-3-ylmethylisothiocyanate-L-cysteine
  unnamed reaction, rxn46594; MetaCyc RXN-19574
benzenecarboxylic acid beta-D-glucose ester + des-acyl avenacin A <=> D-Glucose + avenacin A-2
  des-acyl avenacin A  acyltransferase, rxn46595; MetaCyc RXN-15389
O2 + (-)-Kaur-16-en-7beta-ol-19-oic acid + Reduced flavin <=> 2 H2O + H+ + Gibberellin A12 aldehyde + Flavin
  ent-7alpha-hydroxykaur-16-en-19-oate monooxygenase, rxn46597; MetaCyc RXN1F-160
UDP-glucose + 3-OH-Anthocyanidins <=> UDP + Anthocyanidin-3-O-beta-D-glucosides
  unnamed reaction, rxn46598; MetaCyc 2.4.1.115-RXN
2 NADPH + Acetyl-CoA + 4 H+ + Malonyl-CoA <=> 2 NADP + CoA + CO2 + Long-Chain-Acyl-CoAs
  unnamed reaction, rxn46599; MetaCyc FATTY-ACYL-COA-SYNTHASE-RXN; not balanced as written (MI:C:9/H:14/O:-1/R:1|CI:-1)
O2 + Isopimaradienal + Reduced flavin <=> H2O + 2 H+ + Isopimaric acid + Flavin
  unnamed reaction, rxn46600; MetaCyc RXN-8538
O2 + Cl- + FADH2 + Griseophenone C => 2 H2O + FAD + Griseophenone B
  griseophenone C 2-halogenase, rxn46601; MetaCyc RXN-16536
H2O + AMP 2'-phosphate <=> Phosphate + Adenosine
  unnamed reaction, rxn46602; dG'0 -5.0 +/- 2.1 kcal/mol (dGPredictor); MetaCyc RXN-14513; Rhea 37343, 37344, 37345, 37346
hydroxy-phthioceranyl-PKS2 + CPD-18715 <=> ACP + CPD-18714
  unnamed reaction, rxn46605; MetaCyc RXN-17327; not balanced as written (MI:C:-3/H:-4/N:-1/O:-1/R:-1|CI:-2)
DMAPP + CPD-19787 <=> PPi + CPD-19788
  unnamed reaction, rxn46607; MetaCyc RXN-18444; Rhea 51756, 51757, 51758, 51759
Phosphate + H+ + 8-oxo-dAMP => H2O + 8-OH-dADP
  unnamed reaction, rxn46608; MetaCyc RXN-14005; not balanced as written (MI:H:1/N:1/O:-1)
NADP + 4-methyldotriacontane-3,9,11-triol <=> NADPH + H+ + 9,11-dihydroxy-4-methyldotriacontan-3-one
  unnamed reaction, rxn46609; dG'0 6.4 +/- 0.3 kcal/mol (eQuilibrator); MetaCyc RXN-17225
alpha-D-glucopyranosyl-(1->6)-alpha-D-glucopyranosyl-(1->3)-alpha-D-glucopyranosyl-(1->6)-D-glucopyranose => H2O + cyclobis-(1->3)-alpha-isomaltosyl
  unnamed reaction, rxn46610; MetaCyc RXN-18149; Rhea 52744, 52745, 52746, 52747
H2O + NH3 + 2 Ferrihemoglobins <=> 3 H+ + Hydroxylamine + 2 Ferrohemoglobins
  unnamed reaction, rxn46611; MetaCyc RXN-16809; not balanced as written (MI:-:2)
S-Adenosyl-L-methionine + Reduced-flavodoxins + Ribonuc-tri-P-reductases-inactive <=> L-Methionine + H+ + 5'-Deoxyadenosine + Flavodoxins-Semiquinones + Ribonuc-tri-P-reductases-active
  unnamed reaction, rxn46613; MetaCyc RNTRACTIV-RXN; also called anaerobic ribonucleoside-triphosphate reductase (glycyl-dependent) activating enzyme; anaerobic ribonucleoside-triphosphate reductase activating enzyme; not balanced as written (MI:C:17/H:21/N:4/O:9/P:1/R:-1|CI:-2)
NADPH + O2 + 2 H+ + Griseophenone B => 2 H2O + NADP + desmethyl-dehydro-griseofulvin
  desmethyl-dehydro-griseofulvin synthase, rxn46614; MetaCyc RXN-16537
H+ + N,N-Dihydroxy-L-tyrosine => H2O + CO2 + (E)-4-Hydroxyphenylacetaldehyde-oxime
  CYP79A1, rxn46615; MetaCyc RXN-7749; Rhea 23044, 23045, 23046, 23047
O2 + H+ + Donor-H2 + 15-Demethylaclacinomycin T <=> H2O + CO2 + Acceptor + 10-decarboxymethylaclacinomycin T
  unnamed reaction, rxn46616; MetaCyc RXN-14862; not balanced as written (CPDFORMERROR)
UDPglucuronate + alpha-D-GalA-(1->4)-beta-D-GlcA-(1->4)-beta-D-Glc-DolP <=> UDP + H+ + beta-D-GlcA-(1->4)-alpha-D-GalA-(1->4)-beta-D-GlcA-(1->4)-beta-D-Glc-DolP
  unnamed reaction, rxn46620; dG'0 -1.7 +/- 0.6 kcal/mol (eQuilibrator); MetaCyc RXN-16597
H2O + RNA-3-Cytidine-23-Cyclophosphate <=> H+ + RNA-3prime-Cytidine-3prime-P
  unnamed reaction, rxn46621; MetaCyc RXN-19935
NAD + H+ + Cis-Delta5-dodecenoyl-ACPs <=> NADH + Trans-D3-cis-D5-dodecenoyl-ACPs
  unnamed reaction, rxn46627; MetaCyc RXN0-2145; not balanced as written (CI:-2)
Acceptor + (5E)-3-amino-4-sulfanyl-5-(sulfanylmethylidene)pyrrolidin-2-one <=> H+ + Donor-H2 + (5E)-3-imino-4-sulfanyl-5-(sulfanylmethylidene)pyrrolidin-2-one
  unnamed reaction, rxn46628; MetaCyc RXN-16872; not balanced as written (CPDFORMERROR)
ETR-Quinones + (+)-dehydrodiconiferyl acid gem-diol <=> H+ + ETR-Quinols + (+)-DCA-CC
  phcC (gene name), rxn46629; MetaCyc RXN-17551
D-Xylose <=> Xylose
  unnamed reaction, rxn46630; MetaCyc RXN-14503
Acceptor + 4-hydroxy-3-(hydroxymethyl)-benzoate <=> Donor-H2 + 3-formyl-4-hydroxybenzoate
  unnamed reaction, rxn46631; MetaCyc RXN-16972; not balanced as written (CPDFORMERROR)
NADH + H+ + dihomo gamma-linolenoyl-2-enoyl-CoA => NAD + 8,11,14-Icosatrienoyl-CoA
  unnamed reaction, rxn46632; dG'0 -15.5 +/- 0.4 kcal/mol (eQuilibrator); MetaCyc RXN-12971
Octanoyl-ACP + Gcv-H <=> H+ + ACP
  octanoyl:GcvH transferase, rxn46633; MetaCyc RXN-13037; not balanced as written (MI:C:-14/H:-27/N:-2/O:-2/R:-2|CI:-1)
Donor-H2 + DsrC-disulfide-form <=> Acceptor + DsrC-L-Cysteine
  unnamed reaction, rxn46634; MetaCyc RXN-11924; not balanced as written (CPDFORMERROR)
NADP + dihydrogeranylgeranyl bacteriochlorophyllide b <=> NADPH + H+ + geranylgeranyl bacteriochlorophyllide b
  unnamed reaction, rxn46635; MetaCyc RXN-17481
UDP-glucose + sarcinaxanthin beta-D-glucoside <=> UDP + H+ + sarcinaxanthin di-beta-D-glucoside
  unnamed reaction, rxn46638; dG'0 -3.0 +/- 0.6 kcal/mol (eQuilibrator); MetaCyc RXN-19176
H2O + 4-methyl-4-sulfanylpentan-2-one-[Cys] conjugate <=> NH3 + Pyruvate + 4-MMP
  unnamed reaction, rxn46639; dG'0 -0.1 +/- 0.7 kcal/mol (eQuilibrator); MetaCyc RXN-19558
NADPH + O2 + H+ + L-Cysteine + 4-Methylthiobutanaldoxime => 2 H2O + NADP + S-(4-methylthiobutylhydroximoyl)-L-cysteine
  unnamed reaction, rxn46640; MetaCyc RXN-2207
homo-UWM6 => H2O + 2,3-dehydro-homo-UWM6
  unnamed reaction, rxn46641; MetaCyc RXN-16844
GDP-beta-L-fucose + 2-2-N-linked-Glycan <=> GDP + H+ + N(4)-{N-acetyl-beta-D-glucosaminyl-(1,2)-alpha-D-mannosyl-(1,3)-[N-acetyl-beta-D-glucosaminyl-(1,2)-alpha-D-mannosyl-(1,6)]-beta-D-mannosyl-(1,4)-N-acetyl-beta-D-glucosaminyl-(1,4)-[alpha-L-fucosyl-(1,3)]-N-acetyl-beta-D-glucosaminyl}asparagine
  unnamed reaction, rxn46642; MetaCyc 2.4.1.214-RXN
2 O2 + alpha-fenchene => H2O + CO2 + alpha-fenchocamphorone
  unnamed reaction, rxn46644; MetaCyc RXN-11275
H+ + RH + CPD1G-124 + 2-carboxyl-cerotoyl-CoA <=> CoA + CO2 + AMP + 3-oxo-C78-alpha-mycolate-pks13
  alpha-meroacyl-AMP transferase, rxn46645; MetaCyc RXN1G-181; not balanced as written (CI:-1)
UDP-glucose + Isoflavones <=> UDP + Isoflavone-7-O-B-D-glucosides
  unnamed reaction, rxn46646; MetaCyc ISOFLAVONE-7-O-GLUCOSYLTRANSFERASE-RXN; not balanced as written (MI:O:1/R:-1|CI:-1)
Myrcene + Acceptor + hemigossypolone-6-methyl ether <=> HB3 + Donor-H2
  unnamed reaction, rxn46647; MetaCyc RXN-9183; not balanced as written (CPDFORMERROR)
NAD-P-OR-NOP + N-[2-chloro-6-(4-chloro-1H-pyrrol-3-yl)phenyl]hydroxylamine <=> H+ + NADH-P-OR-NOP + 3-chloro-4-(3-chloro-2-nitrosophenyl)-1H-pyrrole
  unnamed reaction, rxn46648; MetaCyc RXN-15033
H2O + N-Acetyl-alpha-D-galactosaminyl-(1,3)-[alpha-L-fucosyl-(1,2)]-D- galactoside <=> Alcohols + N-acetyl-alpha-D-galactosaminyl-(1,3)-[alpha-L-fucosyl-(1,2)]-D-galactose
  unnamed reaction, rxn46650; MetaCyc 3.2.1.102-RXN
NADPH + H+ + 2 Malonyl-acyl-carrierprotein- + (3S,4R,6E,8R,9S)-3,9-dihydroxy-4,8-dimethyldec-6-enoyl-[acp] <=> NADP + 2 CO2 + 2 ACP + (5R,7S,8R,10E,12R,13S)-5,7,13-trihydroxy-8,12-dimethyl-3-oxotetradec-10-enoyl-[acp]
  unnamed reaction, rxn46651; MetaCyc RXN-19849
2 S-Adenosyl-L-methionine + Acetyl-CoA + 4 H+ + 3 Malonyl-CoA + ACP + 4 NADH-P-OR-NOP <=> 2 H2O + 4 CoA + 3 CO2 + 2 S-Adenosyl-homocysteine + 4 NAD-P-OR-NOP + CPD-17151
  aspyridone A synthetase, rxn46653; MetaCyc RXN-15917; not balanced as written (CI:1)
Digalacturonate => D-Galacturonate + 5-Dehydro-4-deoxy-D-glucuronate
  unnamed reaction, rxn46654; MetaCyc RXN-11459
NADH + O2 + H+ + 2-chloro-4-nitrotoluene => NAD + Nitrite + 3-chloro-4-methylcatechol
  unnamed reaction, rxn46655; MetaCyc RXN-16802; Rhea 57780, 57781, 57782, 57783
O2 + 2 H+ + 2 Reduced-ferredoxins + 1-Linoleoyl-L-Phosphatidate <=> 2 H2O + 2 Oxidized-ferredoxins + 1-Alpha-Linolenoyl-L-Phosphatidate
  unnamed reaction, rxn46656; MetaCyc RXN-16071
Strictosidine aglycone <=> Tabersonine
  unnamed reaction, rxn46658; MetaCyc RXN-18627; not balanced as written (MI:O:-2)
H2O + (glutathion-S-yl)-bimane <=> L-Glutamate + S-bimane-L-cysteinylglycine
  unnamed reaction, rxn46659; dG'0 -3.6 +/- 0.7 kcal/mol (eQuilibrator); MetaCyc RXN-19572
O2 + Deoxypodophyllotoxin + Reduced flavin <=> H2O + H+ + Flavin + beta-peltatin
  unnamed reaction, rxn46660; MetaCyc RXN-8735
(2E)-Octenoyl-CoA + N4-hydroxy-1-aminopropane <=> CoA + N3-oct-2-enoyl-N3-hydroxy-1,3-diaminopropane
  unnamed reaction, rxn46661; MetaCyc RXN-19515
S-Adenosyl-L-methionine + a cis-delta21-39-oxo-40-methyl-C59:1-[acp] <=> S-Adenosyl-homocysteine + H+ + a cis-keto-C60-meroacyl-[acp]
  cis-delta21-39-hydroxy-40-methyl-C59:1-[acp] reductase, rxn46662; MetaCyc RXN1G-3641
NADH + O2 + H+ + 1,3-dinitrobenzene => NAD + Nitrite + 4-Nitrocatechol
  unnamed reaction, rxn46664; MetaCyc RXN-16800; Rhea 57788, 57789, 57790, 57791
O2 + 2 H+ + 2 FERROCYTOCHROME-B5 + Linoleoyl-groups <=> 2 H2O + 2 FERRICYTOCHROME-B5 + a [glycerolipid]-(9Z,11E,13E)-octadecatrienoate
  unnamed reaction, rxn46665; MetaCyc RXN-8413
Fusicocca-2,10(14)-diene => fusicocca-2,10(14)-diene-8beta,16-diol
  unnamed reaction, rxn46669; MetaCyc RXN-15599; not balanced as written (MI:O:2)
1-Palmitoylglycerol 3-phosphate + Cis-vaccenoyl-ACPs <=> ACP + 1-palmitoyl-2-(11Z-octadecenoyl)-sn-glycerol-3-phosphate
  unnamed reaction, rxn46670; MetaCyc RXN-17014
O2 + Reduced flavin + dehydroabietadienal <=> H2O + 2 H+ + Dehydroabietate + Flavin
  unnamed reaction, rxn46672; MetaCyc RXN-8534
3 O2 + 3 Reduced flavin + 20,21-diprenylterpendole I <=> 4 H2O + 3 H+ + 3 Flavin + lolitriol
  20,21-diprenylterpendole I monooxygenase, rxn46673; MetaCyc RXN-15960
O2 + D-Mannose => H2O2 + (3S,4S,5S,6R)-3,4,5-Trihydroxy-6-(hydroxymethyl)tetrahydro-2H-pyran-2-one
  D-mannose oxidase, rxn46674; MetaCyc RXN-13741
H2O + Pent-2-enoyl-CoA <=> (R)-3-hydroxyvaleryl-CoA
  unnamed reaction, rxn46675; dG'0 -0.6 +/- 0.4 kcal/mol (eQuilibrator); MetaCyc RXN-19190
6 H+ + 2 [FeO(OH)] monomer => 2 H2O + H2O2 + 2 Fe+2
  unnamed reaction, rxn46678; MetaCyc RXN-15293; Rhea 17249, 17250, 17251, 17252
4-acetylbenzenesulfonate => 3-(4-sulfophenyl)butanoate
  unnamed reaction, rxn46680; MetaCyc RXN-15636; not balanced as written (MI:C:-2/H:-3/O:-1|CI:1)
H2O + 2-Oxoadipate => CO2 + 2 H+ + Glutarate
  2-oxoadipate decarboxylase, rxn46681; dG'0 -28.6 +/- 1.1 kcal/mol (Group contribution); MetaCyc RXN-8167; not balanced as written (CI:2)
S-(6-hydroxy-4-methylhexan-4-yl)-L-cysteine <=> Dehydroalanine + 3-methyl-3-sulfanylhexan-1-ol
  unnamed reaction, rxn46682; MetaCyc RXN-19545; Rhea 64764, 64765, 64766, 64767
GDP-beta-L-fucose + VIM-2 <=> GDP + H+ + Difucosyl-sialyl-Lewis-X
  unnamed reaction, rxn46684; MetaCyc RXN-18261
O2 + Pisatin + Reduced flavin <=> H2O + Formaldehyde + H+ + Flavin + (+)-6a-Hydroxymaackiain
  unnamed reaction, rxn46685; MetaCyc RXN-16217
O2 + LTA4 + Donor-H2 <=> LXB4 + Acceptor
  unnamed reaction, rxn46686; MetaCyc RXN66-492; not balanced as written (CPDFORMERROR)
H2O2 + N-terminal-L-alanine-sulfenate <=> H2O + H+ + N-terminal-L-cysteine-sulfinate
  unnamed reaction, rxn46687; MetaCyc RXN-17882
S-Adenosyl-L-methionine + lactenocin <=> S-Adenosyl-homocysteine + H+ + Tylosin B
  unnamed reaction, rxn46688; MetaCyc RXN-15071
ADP + H+ + carboxyphosphate => ATP + H2CO3
  unnamed reaction, rxn46690; MetaCyc RXN-16909; Rhea 46744, 46745, 46746, 46747
H2O + protogracillin <=> D-Glucose + 26-degluco-protogracillin
  unnamed reaction, rxn46691; dG'0 -1.7 +/- 0.4 kcal/mol (eQuilibrator); MetaCyc RXN-14634
ATP + CoA + pristanate <=> PPi + AMP + 2,6,10,14-tetramethylpentadecanoyl-CoA
  unnamed reaction, rxn46692; dG'0 -2.8 +/- 0.4 kcal/mol (eQuilibrator); MetaCyc RXN66-484; Rhea 47264, 47265, 47266, 47267
H2O + N-Ac-L-methionyl-L-glutaminyl-Protein <=> N-Acetylmethionine + L-Glutaminyl-Peptides
  unnamed reaction, rxn46693; MetaCyc RXN-17893
H2O + 4-deoxy-beta-D-delta4-GlcAp-(1->4)-D-GalNAc6S <=> 5-Dehydro-4-deoxy-D-glucuronate + N-Acetyl-D-galactosamine 6-sulfate
  unnamed reaction, rxn46695; dG'0 -2.7 +/- 0.5 kcal/mol (eQuilibrator); MetaCyc RXN-16511
Adenosine 3-5-bisphosphate + H+ + sinalbin => 3-phosphoadenylylsulfate + p-Hydroxybenzyldesulphoglucosinolate
  unnamed reaction, rxn46696; MetaCyc RXN-18762
UDP-L-rhamnose + kaempferide 3-O-glucoside <=> UDP + H+ + kaempferide 3-O-beta-D-glucopyranosyl -(1->2)-O-alpha-L-rhamnoside
  kaempferide 3-glucoside L-rhamnosyltransferase, rxn46697; dG'0 -3.6 +/- 0.5 kcal/mol (eQuilibrator); MetaCyc RXN-13942
Glycerate + GDP-glucose <=> GDP + H+ + 2-O-(alpha-D-Glucopyranosyl)-D-glycerate
  unnamed reaction, rxn46698; MetaCyc RXN-14902; Rhea 65940, 65941, 65942, 65943
phomopsene => methyl phomopsenoate
  unnamed reaction, rxn46701; MetaCyc RXN-17086; not balanced as written (MI:C:1/H:-2/O:3)
Acceptor + 3-hydroxy-15-dihydrolubimin <=> 3-hydroxylubimin + Donor-H2
  unnamed reaction, rxn46702; MetaCyc RXN-4848; not balanced as written (CPDFORMERROR)
Acetyl-CoA + L-methionyl-L-tyrosinyl-Protein <=> CoA + H+
  unnamed reaction, rxn46703; MetaCyc RXN-17858; not balanced as written (MI:C:-16/H:-21/N:-2/O:-4/R:-1/S:-1)
O2 + L-Tyrosine + Reduced flavin <=> H2O + 2 H+ + N-Hydroxy-L-tyrosine + Flavin
  CYP79A1, rxn46704; MetaCyc TYROSINE-N-MONOOXYGENASE-RXN
NADPH + O2 + H+ + ((3R,4R)-4-(2H-1,3-benzodioxol-5-ylmethyl)-3-[(4-hydroxy-3-methoxyphenyl)methyl]oxolan-2-one => 2 H2O + NADP + Hinokinin
  hinokinin synthase, rxn46705; MetaCyc RXN-16362
UDPglucuronate + Bilirubin-glucuronoside <=> UDP + Bilirubin-bisglucuronoside
  unnamed reaction, rxn46706; dG'0 3.6 +/- 0.7 kcal/mol (eQuilibrator); MetaCyc RXN-19361
H2O + 16S-rRNA-adenine1408 <=> Adenine + AP-Site-Created
  unnamed reaction, rxn46707; MetaCyc RXN-15660
2 O2 + 3 Reduced flavin + FQF <=> 2 H2O + 3 H+ + 3 Flavin + FQF-indoline-2',3'-diol
  unnamed reaction, rxn46708; MetaCyc RXN-15747
O2 + 3 H+ + 2 2,4-Dibromophenol + 4 Reduced-ferredoxins <=> 2 H2O + HBr + 4 Oxidized-ferredoxins + 4',4,6-tribromo-2,2-biphenol
  unnamed reaction, rxn46709; MetaCyc RXN-19098
H2O + Gamma-lactones <=> 2 H+ + CPD-8575
  unnamed reaction, rxn46710; MetaCyc 14-LACTONASE-RXN; not balanced as written (MI:H:3/R:-2|CI:1)
NAD + (R)-3-Hydroxycapryloyl-CoA <=> NADH + H+ + 3-Oxooctanoyl-CoA
  unnamed reaction, rxn46711; dG'0 6.4 +/- 0.3 kcal/mol (eQuilibrator); MetaCyc RXN-14275; Rhea 40191, 40192, 40193, 40194
O2 + 2 H+ + Spheroidene + 2 Reduced-ferredoxins <=> H2O + 2 Oxidized-ferredoxins + 2-hydroxyspheroidene
  unnamed reaction, rxn46712; MetaCyc RXN-15623
Nicotinate ribonucleotide + 5-methyl-1H-benzimidazole <=> H+ + Niacin + 5-methylbenzimidazole ribotide phosphate
  unnamed reaction, rxn46713; MetaCyc RXN-19306
oleanolate 3-O-beta-D-glucoside => Ginsenoside Ro
  unnamed reaction, rxn46714; MetaCyc RXN-14976; not balanced as written (MI:C:12/H:18/O:11)
L-2-amino-8-hydroxyoctanoate => 2-oxooctanoate
  unnamed reaction, rxn46717; MetaCyc RXN-16673; not balanced as written (MI:H:4/N:1|CI:1)
O2 + Reduced flavin + 14a-Hydroxymethylsteroids <=> 2 H2O + H+ + Flavin + 14a-formylsteroids
  unnamed reaction, rxn46719; MetaCyc RXN-19829
NADP + Phthiotriols <=> NADPH + H+ + Phthiodiolones
  unnamed reaction, rxn46720; MetaCyc RXN-17244
S-(4-hydroxy-3-methylbutan-2-yl)-L-cysteine <=> Dehydroalanine + 2-methyl-3-sulfanylbutan-1-ol
  unnamed reaction, rxn46721; MetaCyc RXN-19551; Rhea 64772, 64773, 64774, 64775
10 ATP + L-Leucine + 3 L-Threonine + 6 L-2,4-Diaminobutyrate + 6-methyloctanoyl-CoA => CoA + 10 PPi + 10 AMP + 11 H+ + polymyxin A
  unnamed reaction, rxn46722; MetaCyc RXN-15242
NAD + 3-hydroxy-5-cis-tetradecenoyl-CoA <=> NADH + H+ + 3-keto-5-cis-tetradecenoyl-CoA
  unnamed reaction, rxn46723; dG'0 6.4 +/- 0.3 kcal/mol (eQuilibrator); MetaCyc RXN-14393; Rhea 47456, 47457, 47458, 47459
2-hydroxyliquiritigenin => H+ + Licodione
  unnamed reaction, rxn46724; MetaCyc RXN-19661
H+ + gamma-Linolenoyl-CoA + RH <=> CoA + Gamma-linolenoyl-groups
  unnamed reaction, rxn46725; MetaCyc RXN-16043; not balanced as written (CI:-1)
(3Z)-Phycoerythrobilin <=> (2R,3E)-phycoerythrobilin
  unnamed reaction, rxn46726; dG'0 0.0 +/- 0.0 kcal/mol (eQuilibrator); MetaCyc RXN-15985
Hydroxylamine + 3 Ferrihemoglobins <=> 3 H+ + NO + 3 Ferrohemoglobins
  unnamed reaction, rxn46727; MetaCyc RXN-16818; not balanced as written (MI:-:3)
O2 + Reduced flavin + (1'S)-averantin <=> H2O + H+ + Flavin + (1'S,5'S)-hydroxyaverantin
  unnamed reaction, rxn46728; MetaCyc RXN-9481
all-trans-Hexaprenyl diphosphate + 4-amino-3-methoxybenzoate => PPi + 3-hexaprenyl-4-amino-5-methoxybenzoate
  unnamed reaction, rxn46729; MetaCyc RXN-14322
NADPH + O2 + H+ + 3,8,10,11-tetrahydroxy-1-methyl-12H-benzo[b]xanthen-12-one => H2O + NADP + 7-hydroxy-pre-bikaverin
  unnamed reaction, rxn46731; MetaCyc RXN-16884
2 H2O + ATP + 1-Methyl-2-pyrrolidinone => ADP + Phosphate + H+ + 4-Methylaminobutyrate
  unnamed reaction, rxn46732; MetaCyc RXN-19382
dTDP-4-oxo-2,6-dideoxy-alpha-D-glucose <=> dTDP-4-dehydro-2,6-dideoxy-alpha-L-glucose
  unnamed reaction, rxn46733; dG'0 0.0 +/- 0.0 kcal/mol (eQuilibrator); MetaCyc RXN-11993
H2O + H+ + Metarhodopsin-Rh1 + Retinoid-binding-proteins <=> All-trans-3-hydroxyretinal-RBPs + Apo-Rhodopsin-Rh1
  unnamed reaction, rxn46734; MetaCyc RXN-13365; not balanced as written (CPDFORMERROR)
S-Adenosyl-L-methionine + triostin A <=> S-Adenosyl-homocysteine + H+ + actinoleukin
  unnamed reaction, rxn46735; MetaCyc RXN-17166
FAD + H+ + Decanoyl-ACP <=> FADH2 + 23-dehydro-decanoyl-HmqF-Proteins
  unnamed reaction, rxn46737; MetaCyc RXN-13624; not balanced as written (MI:C:-11/H:-22/N:-2/O:-7/P:-1|CI:1)
ATP + 2-amino-3-hydroxycyclopent-2-enone + (2E,4E,6E)-2,4,6-octatrienoic acid <=> PPi + AMP + H+ + 2,4,6-octatrienyl-2-amino-3-hydroxycyclopent-2-enone
  unnamed reaction, rxn46738; MetaCyc RXN-15717
O2 + Coelenterazines <=> Coelenterazin-dioxetanone
  unnamed reaction, rxn46739; MetaCyc RXN-18875
H2O + 2 S-Adenosyl-L-methionine + 12-ethyl-8-propylbacteriochlorophyllide c <=> 2 L-Methionine + 2 H+ + 2 5'-Deoxyadenosine + 12-ethyl-8-propylbacteriochlorophyllide e
  unnamed reaction, rxn46740; MetaCyc RXN-18421
NADP + (3R)-3-(6-hydroxy-2H-1,3-benzodioxol-5-yl)-3,4-dihydro-2H-1-benzopyran-4,7-diol <=> NADPH + H+ + (-)-Sophorol
  unnamed reaction, rxn46741; dG'0 2.1 +/- 0.4 kcal/mol (eQuilibrator); MetaCyc RXN-3768
H2O + O2 + 4,4'-Dihydroxy-alpha-methylstilbene => H+ + 4-Hydroxybenzoate + S-1-(4-hydroxyphenyl)-ethanol
  unnamed reaction, rxn46742; MetaCyc RXN-17423
O2 + 2 H+ + 1-(9Z,12Z-octadecadienoyl)-2-hexadecanoyl-sn-glycero-3-phospho-(1'-sn-glycerol) + 2 Reduced-ferredoxins <=> 2 H2O + 1-(9Z,12Z,15Z-octadecatrienoyl)-2-hexadecanoyl-sn-glycero-3-phospho-(1'-sn-glycerol) + 2 Oxidized-ferredoxins
  unnamed reaction, rxn46743; MetaCyc RXN-8317
O2 + 6Methoxy5Methyl2Polyprenyl14Benzoquinol + Donor-H2 <=> H2O + Acceptor + Demethylated-Ubiquinols
  unnamed reaction, rxn46746; MetaCyc RXN-18458; not balanced as written (CPDFORMERROR)
L-Cysteate => Sulfite + Dehydroalanine
  unnamed reaction, rxn46747; MetaCyc RXN-15583; Rhea 43028, 43029, 43030, 43031
3-hexyl-4-septyloxetan-2-one => CO2 + (7Z)-pentadec-7-ene
  unnamed reaction, rxn46749; MetaCyc RXN-18577
NADH + O2 + O-aminobenzaldehyde => H2O + NAD + Anthranilate
  unnamed reaction, rxn46750; MetaCyc RXN-15186
H2O + 5-chlorocarbonyl-2-hydroxy-penta-2,4-dienate => 2 H+ + Cl- + (2Z,4E)-2-hydroxyhexa-2,4-dienedioate
  unnamed reaction, rxn46751; MetaCyc RXN-10420
H2O + Psilocybin => Phosphate + Psilocin
  unnamed reaction, rxn46752; MetaCyc RXN-19126
pre-pseudomonine <=> 2-hydroxy-N-[2-[2-(1H-imidazol-5-yl)ethyl]-5-methyl-3-oxo-1,2-oxazolidin-4-yl]benzamide
  unnamed reaction, rxn46753; MetaCyc RXN-19433
S-Adenosyl-L-methionine + Laricitrin <=> S-Adenosyl-homocysteine + 2 H+ + 3',4'-dimethylmyricetin
  unnamed reaction, rxn46754; MetaCyc RXN-13914
ATP + CoA + 2-Naphthoic acid <=> PPi + AMP + 2-Naphthoyl-CoA
  unnamed reaction, rxn46755; dG'0 -2.8 +/- 0.4 kcal/mol (eQuilibrator); MetaCyc RXN-15000
H2O + Peptide-with-C-terminal-Lysine <=> L-Lysine + Peptides-holder
  unnamed reaction, rxn46756; MetaCyc RXN-19940
NAD + 2-desacetyl-2-hydroxyethyl bacteriochlorophyllide a, <=> NADH + Bacteriochlorophyllide a
  unnamed reaction, rxn46757; MetaCyc RXN-8787
2 NADPH + 2 H+ + 3-oxooctanoyl-acp <=> H2O + 2 NADP + Octanoyl-ACP
  unnamed reaction, rxn46758; MetaCyc RXN-14973
ATP + Donor-H2 + TusE-S-sulfanylcysteine + tRNA-uridine34 <=> PPi + AMP + H+ + Acceptor + TusE-L-cysteine + tRNA-2-thiouridine34
  unnamed reaction, rxn46759; MetaCyc RXN0-2023; not balanced as written (CPDFORMERROR)
O2 + 2 H+ + 3-one-23,24-bisnorchol-4-en-22-oate + 2 Reduced-ferredoxins <=> H2O + 3-one-9-hydroxy-23,24-bisnorchol-4-en-22-oate + 2 Oxidized-ferredoxins
  unnamed reaction, rxn46761; MetaCyc RXN-12740
NAD + Aromatic-Primary-Alcohols <=> NADH + H+ + Aryl-Aldehyde
  unnamed reaction, rxn46762; MetaCyc ARYL-ALCOHOL-DEHYDROGENASE-RXN
2 (2S)-2-amino-3-(4-hydroxyphenyl)propanal => H2O + H+ + (2S)-2-[(E)-[(2S)-2-amino-3-(4-hydroxyphenyl)propylidene]amino]-3-(4-hydroxyphenyl)propanal
  unnamed reaction, rxn46763; MetaCyc RXN-19917
S-Adenosyl-L-methionine + (5R)-2,3,5-trihydroxy-5-(hydroxymethyl)cyclohex-2-en-1-one <=> S-Adenosyl-homocysteine + H+ + (R)-4-deoxygadusol
  unnamed reaction, rxn46765; MetaCyc RXN-17366
O2 + Reduced flavin + urs-12-ene-3,28-diol <=> 2 H2O + H+ + Flavin + ursolic aldehyde
  unnamed reaction, rxn46766; MetaCyc RXN-13501
D-Glucosamine phosphate + [Pyruvate kinase] phosphate <=> Myosin light chain + glucosamine-1,6-diphosphate
  unnamed reaction, rxn46767; MetaCyc RXN-16424; not balanced as written (MI:C:-3/H:-6/N:-1/O:-1/R:-1|CI:-3)
H2O + NAcMur-Peptide-NAcGlc-Undecaprenols + Teichoic-Acid <=> 2 H+ + Bactoprenyl diphosphate + di-trans,poly-cis-Undecaprenyl phosphate + Teichoic-Peptidoglycan-Complex
  unnamed reaction, rxn46768; MetaCyc RXN-18033
2 trichloromethyl radical + Donor-H2 <=> 2 Chloroform + Acceptor
  unnamed reaction, rxn46770; MetaCyc RXN-8402; not balanced as written (CPDFORMERROR)
UDP-N-acetylglucosamine + Man3-GlcNAc3-Xyl-Proteins <=> UDP + H+ + GnGnX-GP
  unnamed reaction, rxn46772; MetaCyc RXN-19008
6 NADPH + 12 H+ + Malonyl-CoA + 5 D-methylmalonyl-CoA + Rifamycin-Cyc-Pentaketide-Acps <=> 2 H2O + 6 NADP + 6 CoA + 6 CO2 + Rifamycin-Undecaketide-Acps
  unnamed reaction, rxn46773; MetaCyc RXN-9602